# Glycerophospholipid metabolism: reactions of human microbiome metabolites

Source: MiMeDB, the Microbial Metabolites Database

## Reactions (main precursor => main product)
Acetylcholine => Acetic acid; enzyme: acetylcholinesterase (Yt blood group); type: acetylcholinesterase; source KEGG; VMH